MNXR201018: reaction in the MetaNetX namespace

Reaction: reduced [NADPH--hemoprotein reductase] + an omega-methyl-very-long-chain fatty acid + O2 = oxidized [NADPH--hemoprotein reductase] + an omega-hydroxy-very-long-chain fatty acid + H2O
Not balanced or not checked.
Compounds:
- reduced [NADPH--hemoprotein reductase] (MNXM1090405; rheaG:11964)
- an omega-methyl-very-long-chain fatty acid (MNXM1133705; chebi:176541), C2H3O2*, charge -1, SMILES C[*]C(=O)[O-]
- O2 (MNXM735438; chebi:15379), O2, charge 0, SMILES O=O
- oxidized [NADPH--hemoprotein reductase] (MNXM1090406; rheaG:11965)
- an omega-hydroxy-very-long-chain fatty acid (MNXM1133706; chebi:176542), C2H3O3*, charge -1, SMILES O=C([O-])[*]CO
- H2O (WATER; mnx:WATER), H2O, charge 0, SMILES [H]O[H]

The same reaction in each source database:
- Rhea 67952: an omega-methyl-very-long-chain fatty acid + reduced [NADPH--hemoprotein reductase] + O2 = an omega-hydroxy-very-long-chain fatty acid + oxidized [NADPH--hemoprotein reductase] + H2O + H(+)
